D4Wsu53e: innate immunity interactions
Curated in InnateDB. Organism: Mus musculus.

Complex of 291 interactors (physical association; G3bp1 rna, Mug1 rna, Sepsecs rna, Kif24 rna, Rtn3 rna, Tmem210 rna, Bpifb5 rna, Bcas1 rna, Mamld1 rna, 4933411K16Rik rna, Mfge8 rna, Tead3 rna, Cope rna, P4htm rna, Dnttip1 rna, Rab11fip2 rna, Dnajc10 rna, Src rna, Fbxo28 rna, Fstl4 rna, Mrpl15 rna, Zc3h10 rna, Mob3b rna, Mt4 rna, Bdkrb1 rna, Hmox1 rna, 6030452D12Rik rna, Ubr3 rna, Ikbke rna, Ctnna1 rna, Dcaf7 rna, Kndc1 rna, Camk1g rna, Dcaf5 rna, Hira rna, Ranbp2 rna, Kpnb1 rna, Mink1 rna, BC025446 rna, 1700019G17Rik rna, Ddx17 rna, Taar9 rna, Pgf rna, Mapk8ip2 rna, Rps2 rna, Slc25a4 rna, Chid1 rna, Slc25a1 rna, Pycrl rna, Tmprss3 rna, Gm6460 rna, Draxin rna, Tnxb rna, Fus rna, Rangap1 rna, Stk17b rna, Gtpbp6 rna, Fgfr4 rna, Miox rna, 2310061C15Rik rna, Tnrc6c rna, Nlrc5 rna, Epn1 rna, Dlst rna, Neu1 rna, Asb13 rna, Rere rna, Luc7l2 rna, Srsf1 rna, Ccnc rna, Ebf4 rna, Chd4 rna, Mknk2 rna, Hadh rna, Scarf2 rna, 2310036O22Rik rna, Acsf2 rna, Cxcr4 rna, Ddi2 rna, Mtch2 rna, Zfp692 rna, Ifngr2 rna, March6 rna, Rundc3a rna, Snhg3 rna, Kpna2 rna, Sox15 rna, BC005537 rna, Hdac10 rna, Pcsk7 rna, Npm3 rna, Pfkl rna, Gabarap rna, Serpina10 rna, Ddx51 rna, Sdk2 rna, Csnk1g2 rna, Pi4ka rna, Rnf115 rna, Sumo3 rna, Gnpat rna, Masp2 rna, Tbrg4 rna, Vamp2 rna, Sdf2l1 rna, Alg9 rna, Cth rna, Parvg rna, Tssk5 rna, Sh3rf1 rna, Zranb2 rna, Sec24c rna, Recql5 rna, Psmd6 rna, Parl rna, Rsl24d1 rna, Rnf5 rna, Mdn1 rna, Rab4b rna, Rexo1 rna, Thumpd3 rna, Atp13a2 rna, Pou2af1 rna, Timm23 rna, Chd3 rna, Tmbim6 rna, Ifrd2 rna, Srsf5 rna, Gnas rna, Smg5 rna, Hnrnpab rna, Mal rna, Pex19 rna, Srpr rna, Rnf4 rna, Olfr1163 rna, Traf2 rna, Bap1 rna, Aspa rna, Shisa5 rna, Acaca rna, Ddx50 rna, Olfr684 rna, Rbx1 rna, Coq6 rna, Dtnb rna, Eif4g1 rna, Morc2a rna, Opn5 rna, Anapc2 rna, Lrrc33 rna, Rabggtb rna, Pdia6 rna, Tcf3 rna, Glt8d1 rna, Wdr61 rna, Inhbb rna, Adnp2 rna, Ilf3 rna, Ubp1 rna, Ranbp3 rna, R3hdm1 rna, Mcm7 rna, Xrn2 rna, Hiat1 rna, Mcm4 rna, Pa2g4 rna, P2rx4 rna, Dand5 rna, Slc29a1 rna, Elovl1 rna, Ccna2 rna, Rbm38 rna, Dtymk rna, Appbp2 rna, ORF61 rna, Mef2d rna, Mkrn1 rna, Tkt rna, Ddx49 rna, Dgkz rna, Amy1 rna, Nat10 rna, Ankzf1 rna, Cabin1 rna, Ptp4a2 rna, Lactb2 rna, Pml rna, Imp3 rna, Polr2d rna, Bst2 rna, Emd rna, 2010204K13Rik rna, D4Wsu53e rna, Lrrc71 rna, Rcl1 rna, Arhgap23 rna, Ahcy rna, Bhlhe40 rna, Cyb5r1 rna, Bag3 rna, Ivns1abp rna, Lphn1 rna, Ak2 rna, Spcs3 rna, Tug1 rna, Nedd8 rna, B4galt1 rna, Pitpnm2 rna, 2410001C21Rik rna, Actc1 rna, Rasal1 rna, Rnf123 rna, TDPOZ1 rna, 1300001I01Rik rna, Xrcc6bp1 rna, Rer1 rna, Cyb5b rna, Pcnp rna, Stmn1 rna, Nup62 rna, Gna11 rna, Ncapd2 rna, Dpp7 rna, Vipas39 rna, Arfgap1 rna, Cd72 rna, Mll2 rna, Klhdc2 rna, Mll3 rna, Rmnd1 rna, 2810008D09Rik rna, Wdr77 rna, Slc35c2 rna, Tlk2 rna, Pdcd6 rna, Irf3 rna, Rgl2 rna, Rrnad1 rna, Clk1 rna, BC005624 rna, Zcchc17 rna, Fermt3 rna, Dync1li1 rna, Ing4 rna, Ace rna, Mettl22 rna, Tef rna, Dnaja3 rna, Pafah1b3 rna, Pdcd11 rna, Atp2a1 rna, Sall1 rna, Ctsa rna, Atg4d rna, Rbm6 rna, Slc25a12 rna, Psmb7 rna, Dctn2 rna, Ino80 rna, Chtop rna, Fbxl3 rna, Bmi1 rna, Csnk1d rna, Arl1 rna, Clcn4-2 rna, Tuba3a rna, Oxct1 rna, Trim25 rna, Tbc1d23 rna, Pnp rna, Mbtd1 rna, Trim11 rna, Akt3 rna, Kif1c rna, Prpsap1 rna, Smap2 rna, Larp1 rna, Olfr456 rna, Supt4h1 rna, Spata2 rna, Uhrf1bp1l rna, Sae1 rna). rna immunoprecipitation, B cell, spleen, PMID 23553835